One subsystem of iS_1188, a genome-scale metabolic model of Shigella flexneri 2a str. 2457T: 270 reactions and 7 genes (part 1 of 2).

- 2',3'-Cyclic AMP [extracellular space] <-> 2',3'-Cyclic AMP [periplasm]. 23cAMP transport via diffusion (extracellular to periplasm), encoded by phoE [S0310] or ompF [S0990] or ompN or ompC [S2429]. MetaNetX MNXR94718.
- 2',3'-Cyclic CMP [extracellular space] <-> 2',3'-Cyclic CMP [periplasm]. 23cCMP transport via diffusion (extracellular to periplasm), encoded by phoE [S0310] or ompF [S0990] or ompN or ompC [S2429]. MetaNetX MNXR94720.
- 2',3'-Cyclic GMP [extracellular space] <-> 2',3'-Cyclic GMP [periplasm]. 23cGMP transport via diffusion (extracellular to periplasm), encoded by phoE [S0310] or ompF [S0990] or ompN or ompC [S2429]. MetaNetX MNXR94721.
- 2',3'-Cyclic UMP [extracellular space] <-> 2',3'-Cyclic UMP [periplasm]. 23cUMP transport via diffusion (extracellular to periplasm), encoded by phoE [S0310] or ompF [S0990] or ompN or ompC [S2429]. MetaNetX MNXR94726.
- 2,3-diaminopropionate [extracellular space] <-> 2,3-diaminopropionate [periplasm]. 2,3-diaminopropionate transport via diffusion, encoded by phoE [S0310] or ompF [S0990] or ompN or ompC [S2429]. MetaNetX MNXR94728.
- Meso-2,6-Diaminoheptanedioate [extracellular space] <-> Meso-2,6-Diaminoheptanedioate [periplasm]. Meso-2,6-Diaminoheptanedioate transport via diffusion (extracellular to periplasm), encoded by phoE [S0310] or ompF [S0990] or ompN or ompC [S2429]. MetaNetX MNXR94741.
- (R)-Propane-1,2-diol [extracellular space] <-> (R)-Propane-1,2-diol [periplasm]. (R)-Propane-1,2-diol transport via diffusion (extracellular to periplasm), encoded by phoE [S0310] or ompF [S0990] or ompN or ompC [S2429]. MetaNetX MNXR94683.
- (S)-Propane-1,2-diol [extracellular space] <-> (S)-Propane-1,2-diol [periplasm]. (S)-Propane-1,2-diol transport via diffusion (extracellular to periplasm), encoded by phoE [S0310] or ompF [S0990] or ompN or ompC [S2429]. MetaNetX MNXR94684.
- 3,4-Dihydroxyphenylacetaldehyde [extracellular space] <-> 3,4-Dihydroxyphenylacetaldehyde [periplasm]. Dihydroxyphenylacetaldehyde transport via diffusion (extracellular to periplasm), encoded by phoE [S0310] or ompF [S0990] or ompN or ompC [S2429]. MetaNetX MNXR94848.
- 3 AMP [extracellular space] <-> 3 AMP [periplasm]. 3AMP transport via diffusion (extracellular to periplasm), encoded by phoE [S0310] or ompF [S0990] or ompN or ompC [S2429]. MetaNetX MNXR94857.
- 3 CMP [extracellular space] <-> 3 CMP [periplasm]. 3CMP transport via diffusion (extracellular to periplasm), encoded by phoE [S0310] or ompF [S0990] or ompN or ompC [S2429]. MetaNetX MNXR94861.
- Guanosine 3 phosphate [extracellular space] <-> Guanosine 3 phosphate [periplasm]. 3GMP transport via diffusion (extracellular to periplasm), encoded by ompF [S0990] or ompN or ompC [S2429] or phoE [S0310]. MetaNetX MNXR94868.
- 3-Hydroxypropanoate [extracellular space] <-> 3-Hydroxypropanoate [periplasm]. 3-hydroxypropionate transport via diffusion (extracellular to periplasm), encoded by ompN or ompF [S0990] or ompC [S2429] or phoE [S0310]. Rhea 34951, 34953; MetaNetX MNXR94904.
- Acetoacetate [extracellular space] <-> Acetoacetate [periplasm]. Acetoacetate transport via diffusion (extracellular to periplasm), encoded by phoE [S0310] or ompF [S0990] or ompN or ompC [S2429]. Rhea 29753, 29752; MetaNetX MNXR95208.
- Acetaldehyde [extracellular space] <-> Acetaldehyde [periplasm]. Acetaldehyde transport via diffusion (extracellular to periplasm), encoded by phoE [S0310] or ompF [S0990] or ompN or ompC [S2429]. MetaNetX MNXR95212.
- N-Acetyl-D-galactosamine 1-phosphate [extracellular space] <-> N-Acetyl-D-galactosamine 1-phosphate [periplasm]. N-acetyl-D-galactosamine 1-phosphate transport via diffusion (extracellular to periplasm), encoded by phoE [S0310] or ompF [S0990] or ompN or ompC [S2429]. MetaNetX MNXR95234.
- N-Acetyl-D-galactosamine [extracellular space] <-> N-Acetyl-D-galactosamine [periplasm]. N-acetyl-D-galactosamine transport via diffusion (extracellular to periplasm), encoded by phoE [S0310] or ompF [S0990] or ompN or ompC [S2429]. MetaNetX MNXR95244.
- N-Acetyl-D-glucosamine 1-phosphate [extracellular space] <-> N-Acetyl-D-glucosamine 1-phosphate [periplasm]. N-acetyl-D-glucosamine 1-phosphate transport via diffusion (extracellular to periplasm), encoded by phoE [S0310] or ompF [S0990] or ompN or ompC [S2429]. MetaNetX MNXR95246.
- N-Acetyl-D-glucosamine [extracellular space] <-> N-Acetyl-D-glucosamine [periplasm]. N-Acetyl-D-glucosamine transport via diffusion (extracellular to periplasm), encoded by phoE [S0310] or ompF [S0990] or ompN or ompC [S2429]. MetaNetX MNXR95252.
- L-alanine-D-glutamate-meso-2,6-diaminoheptanedioate [extracellular space] <-> L-alanine-D-glutamate-meso-2,6-diaminoheptanedioate [periplasm]. LalaDgluMdap (tripeptide) transport via diffusion (extracellular to periplasm), encoded by phoE [S0310] or ompF [S0990] or ompN or ompC [S2429]. MetaNetX MNXR94971.
- 3 UMP [extracellular space] <-> 3 UMP [periplasm]. 3UMP transport via diffusion (extracellular to periplasm), encoded by phoE [S0310] or ompF [S0990] or ompN or ompC [S2429]. MetaNetX MNXR94983.
- 4-Hydroxyphenylacetaldehyde [extracellular space] <-> 4-Hydroxyphenylacetaldehyde [periplasm]. 4-hydroxyphenylacetaldehyde transport via diffusion (extracellular to periplasm), encoded by phoE [S0310] or ompF [S0990] or ompN or ompC [S2429]. MetaNetX MNXR95017.
- N-Acetyl-D-mannosamine [extracellular space] <-> N-Acetyl-D-mannosamine [periplasm]. N-acetyl-D-mannosamine transport via diffusion (extracellular to periplasm), encoded by phoE [S0310] or ompF [S0990] or ompN or ompC [S2429]. MetaNetX MNXR95277.
- L-alanine-D-glutamate-meso-2,6-diaminoheptanedioate-D-alanine [extracellular space] <-> L-alanine-D-glutamate-meso-2,6-diaminoheptanedioate-D-alanine [periplasm]. LalaDgluMdapDala (pentapeptide) transport via diffusion (extracellular to periplasm), encoded by phoE [S0310] or ompF [S0990] or ompN or ompC [S2429]. MetaNetX MNXR95051.
- 5-Dehydro-D-gluconate [extracellular space] <-> 5-Dehydro-D-gluconate [periplasm]. 5-Dehydro-D-gluconate transport via diffusion (extracellular to periplasm), encoded by phoE [S0310] or ompF [S0990] or ompC [S2429] or ompN. MetaNetX MNXR95067.
- N-Acetylmuramate [extracellular space] -> N-Acetylmuramate [periplasm]. N-acetylmuramate transport via diffusion (extracellular to periplasm), encoded by phoE [S0310] or ompF [S0990] or ompN or ompC [S2429]. MetaNetX MNXR95279.
- 5-Methylthio-D-ribose [extracellular space] <-> 5-Methylthio-D-ribose [periplasm]. 5-Methylthio-D-ribose transport via proton diffusion (extracellular to periplasm), encoded by ompN or ompF [S0990] or ompC [S2429] or phoE [S0310]. Rhea 34955, 34958; MetaNetX MNXR95091.
- 4-Aminobutanoate [extracellular space] <-> 4-Aminobutanoate [periplasm]. 4-aminobutyrate transport via diffusion (extracellular to periplasm), encoded by phoE [S0310] or ompF [S0990] or ompN or ompC [S2429]. Rhea 35035, 35036; MetaNetX MNXR94993.
- Acetate [extracellular space] <-> Acetate [periplasm]. Acetate transport via diffusion (extracellular to periplasm), encoded by phoE [S0310] or ompF [S0990] or ompN or ompC [S2429]. Rhea 27817, 27814; MetaNetX MNXR95431.
- O-Acetyl-L-serine [extracellular space] <-> O-Acetyl-L-serine [periplasm]. O-Acetyl-L-serine transport via diffusion (extracellular to periplasm), encoded by ompN or ompC [S2429] or phoE [S0310] or ompF [S0990]. Rhea 29659, 29660; MetaNetX MNXR95416.
- Adenine [extracellular space] <-> Adenine [periplasm]. Adenine transport via diffusion (extracellular to periplasm), encoded by phoE [S0310] or ompF [S0990] or ompN or ompC [S2429]. MetaNetX MNXR95445.
- L-Alanine [extracellular space] <-> L-Alanine [periplasm]. L-alanine transport via diffusion (extracellular to periplasm), encoded by phoE [S0310] or ompF [S0990] or ompN or ompC [S2429]. MetaNetX MNXR95706.
- Allantoin [extracellular space] <-> Allantoin [periplasm]. Allantoin transport via diffusion (extracellular to periplasm), encoded by phoE [S0310] or ompF [S0990] or ompN or ompC [S2429]. MetaNetX MNXR95771.
- D-Allose [extracellular space] <-> D-Allose [periplasm]. Allose transport via diffusion (extracellular to periplasm), encoded by phoE [S0310] or ompF [S0990] or ompN or ompC [S2429]. MetaNetX MNXR95776.
- AMP [extracellular space] <-> AMP [periplasm]. AMP transport via diffusion (extracellular to periplasm), encoded by ompC [S2429] or ompF [S0990] or ompN or phoE [S0310]. MetaNetX MNXR95830.
- N-Acetyl-D-glucosamine(anhydrous)N-Acetylmuramic acid [extracellular space] <-> N-Acetyl-D-glucosamine(anhydrous)N-Acetylmuramic acid [periplasm]. GlcNAc-anhMurNAc transport via diffusion (extracellular to periplasm), encoded by phoE [S0310] or ompF [S0990] or ompN or ompC [S2429]. MetaNetX MNXR95839.
- Agmatine [extracellular space] <-> Agmatine [periplasm]. Agmatine transport via diffusion (extracellular to periplasm), encoded by phoE [S0310] or ompF [S0990] or ompN or ompC [S2429]. MetaNetX MNXR95556.
- 2-Oxoglutarate [extracellular space] <-> 2-Oxoglutarate [periplasm]. Alpha-ketoglutarate transport via diffusion (extracellular to periplasm), encoded by phoE [S0310] or ompF [S0990] or ompN or ompC [S2429]. MetaNetX MNXR95663.
- D-Alanyl-D-alanine [extracellular space] <-> D-Alanyl-D-alanine [periplasm]. D-alanyl-D-alanine (DalaDala) transport via diffusion (extracellular to periplasm), encoded by phoE [S0310] or ompF [S0990] or ompN or ompC [S2429]. MetaNetX MNXR95679.
- Arbutin [extracellular space] -> Arbutin [periplasm]. Arbutin transport via diffusion (extracellular to periplasm), encoded by ompC [S2429] or ompN or phoE [S0310] or ompF [S0990]. Rhea 35024, 35025; MetaNetX MNXR95933.
- L-Arabinose [extracellular space] <-> L-Arabinose [periplasm]. L-arabinose transport via diffusion (extracellular to periplasm), encoded by phoE [S0310] or ompF [S0990] or ompN or ompC [S2429]. MetaNetX MNXR95913.
- Butyrate (n-C4:0) [extracellular space] <-> Butyrate (n-C4:0) [periplasm]. Butyrate transport via diffusion (extracellular to periplasm), encoded by phoE [S0310] or ompF [S0990] or ompN or ompC [S2429]. MetaNetX MNXR96352.
- Calcium [extracellular space] <-> Calcium [periplasm]. Calcium (Ca+2) transport via diffusion (extracellular to periplasm) (EC 3.6.3.8), encoded by phoE [S0310] or ompF [S0990] or ompN or ompC [S2429]. Rhea 29671, 29674; MetaNetX MNXR96436.
- L-Arginine [extracellular space] <-> L-Arginine [periplasm]. L-arginine transport via diffusion (extracellular to periplasm), encoded by phoE [S0310] or ompF [S0990] or ompN or ompC [S2429]. Rhea 32145, 32143; MetaNetX MNXR95951.
- L-Ascorbate [extracellular space] <-> L-Ascorbate [periplasm]. L-ascorbate transport via diffusion (extracellular to periplasm), encoded by phoE [S0310] or ompF [S0990] or ompN or ompC [S2429]. MetaNetX MNXR138070.
- Cadmium [extracellular space] <-> Cadmium [periplasm]. Cadmium (Cd+2) transport via diffusion (extracellular to periplasm), encoded by phoE [S0310] or ompF [S0990] or ompN or ompC [S2429]. Rhea 28709, 28708; MetaNetX MNXR96499.
- L-Asparagine [extracellular space] <-> L-Asparagine [periplasm]. L-asparagine transport via diffusion (extracellular to periplasm), encoded by phoE [S0310] or ompF [S0990] or ompN or ompC [S2429]. MetaNetX MNXR96069.
- Arsenite [extracellular space] <-> Arsenite [periplasm]. Arsenite transport via diffusion (extracellular to periplasm), encoded by phoE [S0310] or ompF [S0990] or ompN or ompC [S2429]. MetaNetX MNXR96073.
- Chloride [extracellular space] <-> Chloride [periplasm]. Chloride (Cl-1) transport via diffusion (extracellular to periplasm), encoded by phoE [S0310] or ompF [S0990] or ompN or ompC [S2429]. Rhea 29823, 29824; MetaNetX MNXR96797.
- L-Aspartate [extracellular space] <-> L-Aspartate [periplasm]. L-aspartate transport via diffusion (extracellular to periplasm), encoded by phoE [S0310] or ompF [S0990] or ompN or ompC [S2429]. MetaNetX MNXR96107.
- CMP [extracellular space] <-> CMP [periplasm]. CMP transport via diffusion (extracellular to periplasm), encoded by phoE [S0310] or ompF [S0990] or ompN or ompC [S2429]. MetaNetX MNXR96806.
- Cys Gly [extracellular space] <-> Cys Gly [periplasm]. L-Cysteinylglycine transport via diffusion (extracellular to periplasm), encoded by phoE [S0310] or ompF [S0990] or ompN or ompC [S2429]. MetaNetX MNXR96658.
- Choline [extracellular space] <-> Choline [periplasm]. Choline transport via diffusion (extracellular to periplasm), encoded by phoE [S0310] or ompF [S0990] or ompN or ompC [S2429]. Rhea 32753, 32754; MetaNetX MNXR96693.
- Chloramphenicol [extracellular space] <-> Chloramphenicol [periplasm]. Chloramphenicol transport via diffusion (extracellular to periplasm), encoded by ompN or ompC [S2429] or ompF [S0990] or phoE [S0310]. Rhea 35288, 35290; MetaNetX MNXR96808.
- Beta-Alanine [extracellular space] <-> Beta-Alanine [periplasm]. Beta-alanine transport via diffusion (extracellular to periplasm), encoded by phoE [S0310] or ompF [S0990] or ompN or ompC [S2429]. MetaNetX MNXR95682.
- N,N'-diacetylchitobiose [extracellular space] <-> N,N'-diacetylchitobiose [periplasm]. Chitobiose transport via diffusion (extracellular to periplasm), encoded by ompC [S2429] or ompF [S0990] or ompN or phoE [S0310]. MetaNetX MNXR138171.
- Citrate [extracellular space] <-> Citrate [periplasm]. Citrate transport via diffusion (extracellular to periplasm), encoded by phoE [S0310] or ompF [S0990] or ompN or ompC [S2429]. Rhea 33184, 33186; MetaNetX MNXR96756.
- CO2 [extracellular space] <-> CO2 [periplasm]. CO2 transport via diffusion (extracellular to periplasm), encoded by phoE [S0310] or ompF [S0990] or ompN or ompC [S2429]. MetaNetX MNXR96810.
- Biotin [extracellular space] <-> Biotin [periplasm]. Biotin transport via diffusion (extracellular to periplasm), encoded by ompC [S2429] or ompN or phoE [S0310] or ompF [S0990]. Rhea 28459, 28461; MetaNetX MNXR96333.
- Butanesulfonate [extracellular space] <-> Butanesulfonate [periplasm]. Butanesulfonate transport via diffusion (extracellular to periplasm), encoded by phoE [S0310] or ompF [S0990] or ompN or ompC [S2429]. MetaNetX MNXR96351.
- Co2+ [extracellular space] <-> Co2+ [periplasm]. Cobalt (Co+2) transport via diffusion (extracellular to periplasm), encoded by phoE [S0310] or ompF [S0990] or ompN or ompC [S2429]. Rhea 28579, 28580; MetaNetX MNXR96821.
- Cyanate [extracellular space] <-> Cyanate [periplasm]. Cyanate transport via diffusion (extracellular to periplasm), encoded by phoE [S0310] or ompF [S0990] or ompN or ompC [S2429]. MetaNetX MNXR96963.
- D-Cysteine [extracellular space] <-> D-Cysteine [periplasm]. D-cysteine transport via diffusion (extracellular to periplasm), encoded by phoE [S0310] or ompF [S0990] or ompN or ompC [S2429]. MetaNetX MNXR96997.
- DGMP [extracellular space] <-> DGMP [periplasm]. DGMP transport via diffusion (extracellular to periplasm), encoded by phoE [S0310] or ompF [S0990] or ompN or ompC [S2429]. MetaNetX MNXR97322.
- Deoxyguanosine [extracellular space] <-> Deoxyguanosine [periplasm]. Deoxyguanosine transport via diffusion (extracellular to periplasm), encoded by phoE [S0310] or ompF [S0990] or ompN or ompC [S2429]. MetaNetX MNXR97324.
- L-Cysteine [extracellular space] <-> L-Cysteine [periplasm]. L-cysteine transport via diffusion (extracellular to periplasm), encoded by phoE [S0310] or ompF [S0990] or ompN or ompC [S2429]. Rhea 29655, 29656; MetaNetX MNXR97029.
- Dihydroxyacetone [extracellular space] <-> Dihydroxyacetone [periplasm]. Dihydroxyacetone transport via diffusion (extracellular to periplasm), encoded by phoE [S0310] or ompF [S0990] or ompN or ompC [S2429]. MetaNetX MNXR97367.
- Cytidine [extracellular space] <-> Cytidine [periplasm]. Cytidine transport via diffusion (extracellular to periplasm), encoded by phoE [S0310] or ompF [S0990] or ompN or ompC [S2429]. MetaNetX MNXR97043.
- D-Lactate [extracellular space] <-> D-Lactate [periplasm]. D-lactate transport via diffusion (extracellular to periplasm), encoded by phoE [S0310] or ompF [S0990] or ompN or ompC [S2429]. MetaNetX MNXR97840.
- D-Alanine [extracellular space] <-> D-Alanine [periplasm]. D-Alanine transport via diffusion (extracellular to periplasm), encoded by phoE [S0310] or ompF [S0990] or ompN or ompC [S2429]. MetaNetX MNXR95702.
- DAMP [extracellular space] <-> DAMP [periplasm]. DAMP transport via diffusion (extracellular to periplasm), encoded by phoE [S0310] or ompF [S0990] or ompN or ompC [S2429]. MetaNetX MNXR97136.
- DIMP C10H12N4O7P [extracellular space] <-> DIMP C10H12N4O7P [periplasm]. DIMP transport via diffusion (extracellular to periplasm), encoded by phoE [S0310] or ompF [S0990] or ompN or ompC [S2429]. MetaNetX MNXR97463.
- Deoxyinosine [extracellular space] <-> Deoxyinosine [periplasm]. Deoxyinosine transport via diffusion (extracellular to periplasm), encoded by phoE [S0310] or ompF [S0990] or ompN or ompC [S2429]. MetaNetX MNXR97466.
- 1,5-Diaminopentane [extracellular space] <-> 1,5-Diaminopentane [periplasm]. 1,5-Diaminopentane transport via diffusion (extracellular to periplasm), encoded by phoE [S0310] or ompF [S0990] or ompN or ompC [S2429]. MetaNetX MNXR97147.
- Dimethyl sulfoxide [extracellular space] <-> Dimethyl sulfoxide [periplasm]. Dimethyl sulfoxide transport via diffusion (extracellular to periplasm), encoded by phoE [S0310] or ompF [S0990] or ompN or ompC [S2429]. Rhea 29700, 29701; MetaNetX MNXR97533.
- Dimethyl sulfide [extracellular space] <-> Dimethyl sulfide [periplasm]. Dimethyl sulfide transport via diffusion (extracellular to periplasm), encoded by phoE [S0310] or ompF [S0990] or ompN or ompC [S2429]. MetaNetX MNXR97534.
- Decanoate (n-C10:0) [extracellular space] <-> Decanoate (n-C10:0) [periplasm]. Decanoate transport via diffusion (extracellular to periplasm), encoded by phoE [S0310] or ompF [S0990] or ompN or ompC [S2429]. MetaNetX MNXR97181.
- DCMP [extracellular space] <-> DCMP [periplasm]. DCMP transport via diffusion (extracellular to periplasm), encoded by phoE [S0310] or ompF [S0990] or ompN or ompC [S2429]. MetaNetX MNXR97186.
- Dopamine [extracellular space] <-> Dopamine [periplasm]. Dopamine transport via diffusion (extracellular to periplasm), encoded by phoE [S0310] or ompF [S0990] or ompN or ompC [S2429]. MetaNetX MNXR97758.
- Doxorubicin [extracellular space] <-> Doxorubicin [periplasm]. Doxorubicin transport via diffusion (extracellular to periplasm), encoded by ompN or ompC [S2429] or ompF [S0990] or phoE [S0310]. Rhea 35079, 35081; MetaNetX MNXR97760.
- 2-Dehydro-3-deoxy-D-gluconate [extracellular space] <-> 2-Dehydro-3-deoxy-D-gluconate [periplasm]. 2-dehydro-3-deoxy-D-gluconate transport via diffusion (extracellular to periplasm), encoded by ompF [S0990] or ompN or ompC [S2429] or phoE [S0310]. MetaNetX MNXR138208.
- D-Serine [extracellular space] <-> D-Serine [periplasm]. D-serine transport via diffusion (extracellular to periplasm), encoded by phoE [S0310] or ompF [S0990] or ompN or ompC [S2429]. Rhea 29457, 29456; MetaNetX MNXR97799.
- Ethanolamine [extracellular space] <-> Ethanolamine [periplasm]. Ethanolamine transport via diffusion (extracellular), encoded by phoE [S0310] or ompF [S0990] or ompN or ompC [S2429]. Rhea 32750, 32749; MetaNetX MNXR97974.
- DTMP [extracellular space] <-> DTMP [periplasm]. DTMP transport via diffusion (extracellular to periplasm), encoded by phoE [S0310] or ompF [S0990] or ompN or ompC [S2429]. MetaNetX MNXR97806.
- DUMP [extracellular space] <-> DUMP [periplasm]. DUMP transport via diffusion (extracellular to periplasm), encoded by phoE [S0310] or ompF [S0990] or ompN or ompC [S2429]. MetaNetX MNXR97813.
- Ethanesulfonate [extracellular space] <-> Ethanesulfonate [periplasm]. Ethanesulfonate transport via diffusion (extracellular to periplasm), encoded by phoE [S0310] or ompF [S0990] or ompN or ompC [S2429]. MetaNetX MNXR97978.
- Ethanol [extracellular space] <-> Ethanol [periplasm]. Ethanol transport via diffusion (extracellular to periplasm), encoded by phoE [S0310] or ompF [S0990] or ompN or ompC [S2429]. Rhea 35269, 35267; MetaNetX MNXR97980.
- D-Carnitine [extracellular space] <-> D-Carnitine [periplasm]. D-carnitine transport via diffusion (extracellular to periplasm), encoded by ompN or ompC [S2429] or ompF [S0990] or phoE [S0310]. Rhea 35067, 35068; MetaNetX MNXR96904.
- D-Fructose 6-phosphate [extracellular space] <-> D-Fructose 6-phosphate [periplasm]. Fructose 6-phosphate transport via diffusion (extracellular to periplasm), encoded by phoE [S0310] or ompF [S0990] or ompN or ompC [S2429]. MetaNetX MNXR99076.
- L-Carnitine [extracellular space] <-> L-Carnitine [periplasm]. L-carnitine transport via diffusion (extracellular to periplasm), encoded by phoE [S0310] or ompF [S0990] or ompN or ompC [S2429]. Rhea 34962, 34960; MetaNetX MNXR96906.
- Cytosine [extracellular space] <-> Cytosine [periplasm]. Cytosine transport via diffusion (extracellular to periplasm), encoded by phoE [S0310] or ompF [S0990] or ompN or ompC [S2429]. MetaNetX MNXR96928.
- Formaldehyde [extracellular space] <-> Formaldehyde [periplasm]. Formaldehyde transport via diffusion (extracellular to periplasm), encoded by phoE [S0310] or ompF [S0990] or ompN or ompC [S2429]. MetaNetX MNXR99238.
- Fe2+ [extracellular space] <-> Fe2+ [periplasm]. Iron (II) transport via diffusion (extracellular to periplasm), encoded by phoE [S0310] or ompF [S0990] or ompN or ompC [S2429]. Rhea 28488, 28487; MetaNetX MNXR99505.
- D-Fructuronate [extracellular space] <-> D-Fructuronate [periplasm]. D-fructuronate transport via diffusion (extracellular), encoded by phoE [S0310] or ompF [S0990] or ompN or ompC [S2429]. MetaNetX MNXR99659.
- D-Fructose [extracellular space] <-> D-Fructose [periplasm]. D-fructose transport via diffusion (extracellular to periplasm), encoded by phoE [S0310] or ompF [S0990] or ompN or ompC [S2429]. MetaNetX MNXR99663.
- L-Fucose [extracellular space] <-> L-Fucose [periplasm]. L-fucose transport via diffusion (extracellular to periplasm), encoded by phoE [S0310] or ompF [S0990] or ompN or ompC [S2429]. MetaNetX MNXR99704.
- Iron (Fe3+) [extracellular space] <-> Iron (Fe3+) [periplasm]. Iron (III) transport via diffusion (extracellular to periplasm), encoded by phoE [S0310] or ompF [S0990] or ompN or ompC [S2429]. Rhea 34973, 34972; MetaNetX MNXR99522.
- Fumarate [extracellular space] <-> Fumarate [periplasm]. Fumarate transport via diffusion (extracellular to periplasm), encoded by phoE [S0310] or ompF [S0990] or ompN or ompC [S2429]. MetaNetX MNXR99715.
- Fusidic acid [extracellular space] <-> Fusidic acid [periplasm]. Fusidic acid transport via diffusion (extracellular to periplasm), encoded by ompN or ompC [S2429] or ompF [S0990] or phoE [S0310]. Rhea 35106, 35105; MetaNetX MNXR99717.
- D-Glucose 1-phosphate [extracellular space] <-> D-Glucose 1-phosphate [periplasm]. D-glucose 1-phosphate transport via diffusion, encoded by phoE [S0310] or ompF [S0990] or ompN or ompC [S2429]. MetaNetX MNXR99849.
- Copper [extracellular space] <-> Copper [periplasm]. Copper (Cu+2) transport via diffusion (extracellular to periplasm), encoded by ompC [S2429] or phoE [S0310] or ompF [S0990] or ompN. Rhea 28705, 28706; MetaNetX MNXR96951.
- Sn-Glycero-3-phosphocholine [extracellular space] <-> Sn-Glycero-3-phosphocholine [periplasm]. Glycero-3-phosphocholine transport via diffusion (extracellular to periplasm), encoded by phoE [S0310] or ompF [S0990] or ompN or ompC [S2429]. Rhea 32912, 32911; MetaNetX MNXR99874.
- Sn-Glycero-3-phosphoethanolamine [extracellular space] <-> Sn-Glycero-3-phosphoethanolamine [periplasm]. Glycero-3-phosphoethanolamine transport via diffusion (extracellular to periplasm), encoded by ompF [S0990] or ompN or ompC [S2429] or phoE [S0310]. MetaNetX MNXR99884.
- Cu+ [extracellular space] <-> Cu+ [periplasm]. Copper (Cu+1) transport via diffusion (extracellular to periplasm), encoded by phoE [S0310] or ompF [S0990] or ompN or ompC [S2429]. MetaNetX MNXR96954.
- Glycerophosphoglycerol [extracellular space] <-> Glycerophosphoglycerol [periplasm]. Glycerophoglycerol transport via diffusion (extracellular to periplasm), encoded by phoE [S0310] or ompF [S0990] or ompN or ompC [S2429]. MetaNetX MNXR99886.
- Sn-Glycero-3-phospho-1-inositol [extracellular space] <-> Sn-Glycero-3-phospho-1-inositol [periplasm]. Glycero-3-phospho-1-inositol transport via diffusion (extracellular to periplasm), encoded by phoE [S0310] or ompF [S0990] or ompN or ompC [S2429]. Rhea 32918, 32917; MetaNetX MNXR99888.
- Glycerophosphoserine [extracellular space] <-> Glycerophosphoserine [periplasm]. Glycerophosphserine transport via diffusion (extracellular to periplasm), encoded by phoE [S0310] or ompF [S0990] or ompN or ompC [S2429]. MetaNetX MNXR99893.
- D-Glucose 6-phosphate [extracellular space] <-> D-Glucose 6-phosphate [periplasm]. Glucose 6-phosphate transport via diffusion (extracellular to periplasm), encoded by phoE [S0310] or ompF [S0990] or ompN or ompC [S2429]. MetaNetX MNXR99915.
- Alpha-D-Galactose 1-phosphate [extracellular space] <-> Alpha-D-Galactose 1-phosphate [periplasm]. D-galactose 1-phosphate transport via diffusion (extracellular to periplasm), encoded by phoE [S0310] or ompF [S0990] or ompN or ompC [S2429]. MetaNetX MNXR99923.
- Beta D-Galactose [extracellular space] <-> Beta D-Galactose [periplasm]. Beta D-galactose transport via diffusion (extracellular to periplasm), encoded by phoE [S0310] or ompF [S0990] or ompN or ompC [S2429]. MetaNetX MNXR99953.
- Formate [extracellular space] <-> Formate [periplasm]. Formate transport via diffusion (extracellular to periplasm), encoded by phoE [S0310] or ompF [S0990] or ompN or ompC [S2429]. Rhea 29681, 29680; MetaNetX MNXR99620.
- Hydrogen cyanide [extracellular space] <-> Hydrogen cyanide [periplasm]. Cyanide transport via diffusion (extracellular to periplasm), encoded by phoE [S0310] or ompF [S0990] or ompN or ompC [S2429]. MetaNetX MNXR96957.
- L-Galactonate [extracellular space] <-> L-Galactonate [periplasm]. L-galactonate transport via diffusion (extracellular to periplasm), encoded by ompC [S2429] or ompN or ompF [S0990] or phoE [S0310]. MetaNetX MNXR99959.
- Galactitol [extracellular space] <-> Galactitol [periplasm]. Galactitol transport via diffusion (extracellular to periplasm), encoded by phoE [S0310] or ompF [S0990] or ompN or ompC [S2429]. Rhea 33146, 33144; MetaNetX MNXR100019.
- D-Galactonate [extracellular space] <-> D-Galactonate [periplasm]. D-galactonate transport via diffusion (extracellular to periplasm), encoded by phoE [S0310] or ompF [S0990] or ompN or ompC [S2429]. MetaNetX MNXR99961.
- D-Galactarate [extracellular space] <-> D-Galactarate [periplasm]. D-galactarte transport via diffusion (extracellular to periplasm), encoded by phoE [S0310] or ompF [S0990] or ompN or ompC [S2429]. Rhea 28478, 28480; MetaNetX MNXR99963.
- Fructoselysine [extracellular space] <-> Fructoselysine [periplasm]. Fructoselysine transporter via diffusion (extracellular), encoded by phoE [S0310] or ompF [S0990] or ompN or ompC [S2429]. Rhea 28457, 28455; MetaNetX MNXR99657.
- D-Galacturonate [extracellular space] <-> D-Galacturonate [periplasm]. D-galacturonate transport via diffusion (extracellular to periplasm), encoded by phoE [S0310] or ompF [S0990] or ompN or ompC [S2429]. MetaNetX MNXR100021.
- Oxidized glutathione [extracellular space] <-> Oxidized glutathione [periplasm]. Glutathione (ox) transport via diffusion (extracellular to periplasm), encoded by phoE [S0310] or ompF [S0990] or ompN or ompC [S2429]. MetaNetX MNXR100443.
- Reduced glutathione [extracellular space] <-> Reduced glutathione [periplasm]. Glutathione transport via diffusion (extracellular to periplasm), encoded by phoE [S0310] or ompF [S0990] or ompN or ompC [S2429]. MetaNetX MNXR100449.
- L-Glutamate [extracellular space] <-> L-Glutamate [periplasm]. L-glutamate transport via diffusion (extracellular to periplasm), encoded by phoE [S0310] or ompF [S0990] or ompN or ompC [S2429]. MetaNetX MNXR100301.
- D-Glyceraldehyde [extracellular space] <-> D-Glyceraldehyde [periplasm]. Glyceraldehyde transport via diffusion (extracellular to periplasm), encoded by phoE [S0310] or ompF [S0990] or ompN or ompC [S2429]. MetaNetX MNXR100311.
- D-Galactose [extracellular space] <-> D-Galactose [periplasm]. D-galactose transport via diffusion (extracellular to periplasm), encoded by phoE [S0310] or ompF [S0990] or ompN or ompC [S2429]. Rhea 34918, 34917; MetaNetX MNXR100025.
- GTP [extracellular space] <-> GTP [periplasm]. GTP transport via diffusion (extracellular to periplasm), encoded by phoE [S0310] or ompF [S0990] or ompN or ompC [S2429]. MetaNetX MNXR100462.
- Glycine betaine [extracellular space] <-> Glycine betaine [periplasm]. Glycine betaine transport via diffusion (extracellular to periplasm), encoded by phoE [S0310] or ompF [S0990] or ompN or ompC [S2429]. Rhea 28945, 28944; MetaNetX MNXR100317.
- Glycerol 2-phosphate [extracellular space] <-> Glycerol 2-phosphate [periplasm]. Glycerol-2-phosphate transport via diffusion (extracellular to periplasm), encoded by ompC [S2429] or phoE [S0310] or ompF [S0990] or ompN. MetaNetX MNXR100319.
- D-Glucosamine 6-phosphate [extracellular space] <-> D-Glucosamine 6-phosphate [periplasm]. D-glucosamine 6-phosphate transport via diffusion (extracellular to periplasm), encoded by phoE [S0310] or ompF [S0990] or ompN or ompC [S2429]. MetaNetX MNXR100031.
- Glycerol 3-phosphate [extracellular space] <-> Glycerol 3-phosphate [periplasm]. Glycerol-3-phosphate transport via diffusion (extracellular to periplasm), encoded by phoE [S0310] or ompF [S0990] or ompN or ompC [S2429]. Rhea 34969, 34967; MetaNetX MNXR100308.
- Hydrogen peroxide [extracellular space] <-> Hydrogen peroxide [periplasm]. Hydrogen peroxide transport via diffusion (external), encoded by phoE [S0310] or ompF [S0990] or ompN or ompC [S2429]. MetaNetX MNXR98640.
- (R)-Glycerate [extracellular space] <-> (R)-Glycerate [periplasm]. D-glycerate transport via diffusion (extracellular to periplasm), encoded by phoE [S0310] or ompF [S0990] or ompN or ompC [S2429]. MetaNetX MNXR100323.
- Glycolate [extracellular space] <-> Glycolate [periplasm]. Glycolate transport via diffusion (extracellular to periplasm), encoded by phoE [S0310] or ompF [S0990] or ompN or ompC [S2429]. Rhea 29448, 29450; MetaNetX MNXR100333.
- D-Glucosamine [extracellular space] <-> D-Glucosamine [periplasm]. D-glucosamine transport via diffusion (extracellular to periplasm), encoded by phoE [S0310] or ompF [S0990] or ompN or ompC [S2429]. MetaNetX MNXR100035.
- Glycerol [extracellular space] <-> Glycerol [periplasm]. Glycerol transport via diffusion (extracellular to periplasm), encoded by phoE [S0310] or ompF [S0990] or ompN or ompC [S2429]. Rhea 29676, 29678; MetaNetX MNXR100343.
- Hydrogen sulfide [extracellular space] <-> Hydrogen sulfide [periplasm]. H2s transport via diffusion (extracellular to periplasm), encoded by phoE [S0310] or ompF [S0990] or ompN or ompC [S2429]. MetaNetX MNXR100494.

Subsystem: Transport, Outer Membrane Porin